SNARE complex (STX6, SNAP23)

Organism: Homo sapiens

Subunits:
Synaptosomal-associated protein 23 (SNAP23, UniProt O00161). Essential component of the high affinity receptor for the general membrane fusion machinery and an important regulator of transport vesicle docking and fusion.
Syntaxin-6 (STX6, UniProt O43752). Involved in intracellular vesicle trafficking.